Schematic depiction of PTEN functions in nucleus and cytosol with regard to its posttranslational modifications
Lung neuroendocrine tumors: correlation of ubiquitinylation and sumoylation with nucleo-cytosolic partitioning of PTEN. Stéphane Collaud, et al. BMC Cancer. 2015;15:74. PMC4350902, F3

Schematic depiction of PTEN functions in nucleus and cytosol with regard to its posttranslational modifications. The classic pathway takes place in the cytosol underneath the plasma membrane whereby the phosphatase activity decreases the level of PIP3. The inhibition of Akt/PKB results in decreased cell proliferation and increased apoptosis. Further, a decrease of the nuclear E3 ubiquitin ligase MDM2 acting on p53 is observed. Nuclear PTEN forms a complex genome protection network by activation of Rad51/52 (DNA double strand repair), binding to CENP-C (chromosomal stability) and APC/C (slowdown of the cell cycle). It undergoes complex interactions with p53 family members. PTEN and p53 act on each other affecting acetylation and transcription. As net effect, p21, p27 and maspin are upregulated, acting as tumor suppressors in this context. PTEN sumoylation is achieved by the E3 SUMO ligase PIASxα, desumoylation most likely by a member of the SENP family. PIASxα crosstalks with the ubiquitinylation pathway. NEDD4-1 is the main E3 ubiquitin ligase regulated by cofactors p34 and NDFIP1. De-ubiquitinylation is achieved by USP7 or USP13. Poly-ubiquitinylated PTEN, p53 and MDM2 proteins are targeted for proteasome mediated degradation. Both PTEN and p53 may also be acetylated and phosphorylated to a substantial degree in the nucleus. The PTEN Long variant is secreted into the extracellular space. Cytosolic p27 is oncogenic in contrast to the nuclear moiety by e.g. retention of open conformation PTEN (PTEN-OC) in the cytoplasm targeted for proteasome degradation.

Candidate Homo sapiens genes, from OCR of the figure and alias matching: MDM2, PTEN, NDFIP1, USP7, USP13, RAD51, APC
